Relations of Homo sapiens SAP30 in Comparative Toxicogenomics Database, through Pathway Commons
This database curates links between chemicals and genes. Its gene-to-gene pairs are inferred by rule, often only because both genes are linked to the same chemical, so the cited papers may not show a direct effect.

SAP30 has its expression controlled by INS [PMID 28628672]; PPARA [PMID 19710929]; TP53 [PMID 15016801].
SAP30 has its state changed by AQP7 [PMID 11972053, 32406909]; AQP9 [PMID 11972053, 19341753, 32406909]; AS3MT [PMID 28537708, 32406909]; CTSL [PMID 23968587, 32406909]; GSTO1 [PMID 16930657, 32406909]; PNP [PMID 12928150, 19248796, 32406909]; SLCO1B1 [PMID 16479312, 32406909].
SAP30 is affected by 17beta-hydroxy-5alpha-androstan-3-one [PMID 29581250]; 2-methylcholine [PMID 21179406]; 3-isobutyl-1-methyl-7H-xanthine [PMID 28628672]; 5-fluorouracil; FR900359 [PMID 37730182]; Lactic Acid [PMID 30851411]; Mercury [PMID 16823088]; Zinc deficiency [PMID 18356318]; aflatoxin B1 [PMID 20106945]; all-trans-retinoic acid [PMID 15498508, 21934132]; amphotericin B [PMID 28534445]; arsenite(3-) [PMID 32406909]; benzo[a]pyrene diol epoxide I [PMID 20382639]; bisphenol A [PMID 28628672]; cisplatin [PMID 21603599, 27392435, 27594783]; cobalt dichloride [PMID 19376846, 22202117]; cyclosporin A [PMID 20106945, 25562108]; dexamethasone [PMID 28628672]; hydrogen peroxide [PMID 20044591]; indometacin [PMID 28628672]; isoflavones [PMID 17374662]; ivermectin [PMID 32959892]; ozone [PMID 35430440]; pirinixic acid [PMID 19710929]; piroxicam [PMID 21858171].
SAP30 is affected by sodium arsenite [PMID 25493608]; tamibarotene [PMID 15498508]; temozolomide [PMID 31758290]; tert-butyl hydroperoxide [PMID 15336504]; urethane [PMID 28818685]; valproic acid [PMID 24935251, 29154799]; zinc dichloride [PMID 22202117].
SAP30 is in a complex with G3BP1.